Reaction catalysed:
- urea-1-carboxylate + H2O + 3 H(+) = 2 NH4(+) + 2 CO2
Rhea reactions: urea-1-carboxylate + H2O + 3 H(+) = 2 NH4(+) + 2 CO2 (RHEA:19029)
Cofactors recorded on its proteins: biotin (2)
Pathways recorded on its proteins:
- Nitrogen metabolism; urea degradation; CO(2) and NH(3) from urea (allophanate route) (4)
- Xenobiotic degradation; atrazine degradation (1)

Swiss-Prot proteins (3 in 3 organisms):
- Lachancea kluyveri (Yeast) (Saccharomyces kluyveri): DUR1,2 (A5H0J2)
- Pseudomonas sp. (strain ADP): atzF (Q936X2)
- Saccharomyces cerevisiae (strain ATCC 204508 / S288c) (Baker's yeast): DUR1,2 (P32528)

This is EC 3.5.1.54, allophanate hydrolase.
Class: Hydrolases (EC 3.-.-.-) > Acting on carbon-nitrogen bonds, other than peptide bonds (EC 3.5.-.-) > In linear amides (EC 3.5.1.-)
Comments:
- Along with EC 3.5.2.15 and EC 3.5.1.84, forms part of the cyanuric-acid metabolism pathway, which degrades s-triazide herbicides, such as atrazine [2-chloro-4-(ethylamino)-6-(isopropylamino)-1,3,5-triazine], in bacteria.
- The Saccharomyces cerevisiae enzyme (but not that from green algae) also catalyzes the reaction of EC 6.3.4.6, thus bringing about the hydrolysis of urea to CO2 and NH3 in the presence of ATP and bicarbonate.
- The enzyme from Pseudomonas sp. strain ADP has a narrow substrate specificity, being unable to use the structurally analogous compounds urea, hydroxyurea or methylcarbamate as substrate.
